MNXR185950: leucine--tRNA ligase

Reaction: L-leucine + ATP + a tRNALeu = diphosphate + AMP
Not balanced or not checked.
Compounds:
- L-leucine (MNXM1106761; chebi:57427), C6H13NO2, charge 0, SMILES CC(C)C[C@H]([NH3+])C(=O)[O-]
- ATP (MNXM3; chebi:30616), C10H12N5O13P3, charge -4, SMILES NC1=NC=NC2=C1N=CN2[C@@H]1O[C@H](COP(=O)([O-])OP(=O)([O-])OP(=O)([O-])[O-])[C@@H](O)[C@H]1O
- a tRNALeu (MNXM90880; metacycM:LEU-tRNAs), C28H34N11O21P3*, charge -3, SMILES [*]OP(=O)([O-])OC[C@H]1O[C@@H](N2C=CC(N)=NC2=O)[C@H](O)[C@@H]1OP(=O)([O-])OC[C@H]1O[C@@H](N2C=CC(N)=NC2=O)[C@H](O)[C@@H]1OP(=O)([O-])OC[C@H]1O[C@@H](N2C=NC3=C(N)N=CN=C32)[C@H](O)[C@@H]1O
- diphosphate (MNXM11; chebi:33019), HO7P2, charge -3, SMILES [H]OP(=O)([O-])OP(=O)([O-])[O-]
- AMP (MNXM728294; chebi:456215), C10H12N5O7P, charge -2, SMILES NC1=NC=NC2=C1N=CN2[C@@H]1O[C@H](COP(=O)([O-])[O-])[C@@H](O)[C@H]1O
EC numbers: 6.1.1.4 (leucine--tRNA ligase)

The same reaction in each source database:
- ModelSEED rxn44809: ATP + L-Leucine + LEU-tRNAs = PPi + AMP
